One subsystem of Ankrah2021 - Genome scale metabolic model of Drosophila gut microbe Acetobacter pomorum (BioModels MODEL2002040003), a genome-scale metabolic model of Acetobacter pomorum: 1 reaction and 1 gene.

1. Lysine 2,3-aminomutase, EC 5.4.3.2
   L-Lysine <-> (3S)-3,6-Diaminohexanoate  (cytoplasm)
   Genes: ApDm4_0423

Subsystem: Lysine degradation